MT-CO3 (Homo sapiens): relations recorded in Comparative Toxicogenomics Database
Pathway Commons computed the links between genes from records about chemicals. Many just mean that two genes share a chemical or a treatment in the cited papers.

MT-CO3 catalyses a step that precedes the step catalysed by F2 [PMID 2030746, 17428446, 35288162]; GJA1 [PMID 17428446, 17687502]; INS [PMID 17428446]; OAS1 [PMID 15732009, 17428446]; PANX1 [PMID 17428446, 19213873].
MT-CO3 controls production of ATP [PMID 17428446].
MT-CO3 is affected by sodium azide [PMID 17428446].